Organism: Caenorhabditis elegans

Member: 2-(3-amino-3-carboxypropyl)histidine synthase subunit 1, gene dph-1, UniProt P49958, EC 2.5.1.108
  L-histidyl-[translation elongation factor 2] + S-adenosyl-L-methionine = 2-[(3S)-amino-3-carboxypropyl]-L-histidyl-[translation elongation factor 2] + S-methyl-5'-thioadenosine + H(+) [RHEA:36783]
  Cofactors: [4Fe-4S] cluster
Member: 2-(3-amino-3-carboxypropyl)histidine synthase subunit 2, gene dph-2, UniProt Q09454
  Cofactors: [4Fe-4S] cluster
  Function: Required for the first step of diphthamide biosynthesis, a post-translational modification of histidine which occurs in elongation factor 2 (By similarity). Dph-1 and dph-2 transfer a 3-amino-3-carboxypropyl (ACP) group from S-adenosyl-L-methionine (SAM) to a histidine residue, the reaction is assisted by a reduction system comprising dph-3 and a NADH-dependent reductase (By similarity). Facilitates the reduction of the catalytic iron-sulfur cluster found in the dph-1 subunit (By similarity).
  Evidence for the pathway: curator inference
Member: Diphthamide biosynthesis protein 3, gene dph-3, UniProt Q21102
  [3Fe-4S](1+)-[protein] + Fe(2+)-[Dph3] = [3Fe-4S](0)-[protein] + Fe(3+)-[Dph3] [RHEA:71235]
  2 [3Fe-4S](0)-[protein] + 2 Fe(2+)-[Dph3] + NADH = 2 [4Fe-4S](1+)-[protein] + 2 [Dph3] + NAD(+) + H(+) [RHEA:71239]
  Cofactors: Fe(2+)
  Evidence for the pathway: curator inference

Pathway: peptidyl-diphthamide biosynthesis (protein modification) in Caenorhabditis elegans.
